MNXR169044: reaction in the MetaNetX namespace

Reaction: a butanoate ester + H2O = butanoate + an aliphatic alcohol
Not balanced or not checked.
Compounds:
- a butanoate ester (MNXM44977; chebi:50477), C4H7O2*, charge 0, SMILES [*]OC(=O)CCC
- H2O (WATER; mnx:WATER), H2O, charge 0, SMILES [H]O[H]
- butanoate (MNXM458; chebi:17968), C4H7O2, charge -1, SMILES CCCC(=O)[O-]
- an aliphatic alcohol (MNXM94387; chebi:2571), H4O*, charge 0, SMILES [H]O[*]([H])([H])[H]

The same reaction in each source database:
- Rhea 47348: a butanoate ester + H2O = an aliphatic alcohol + butanoate + H(+)
